L-arginine degradation VIII (arginine oxidase pathway) in Acinetobacter baylyi ADP1
Subsystem of OptFlux repository model iAbaylyiV4, a genome-scale metabolic model of Acinetobacter baylyi ADP1. It holds 1 reaction and 1 gene.
The model file names no subsystems; reactions are grouped by the subsystem or pathway that their identifiers have in BiGG, VMH, KEGG or MetaCyc, so a group may be only a fragment of its pathway.

1. guanidinobutyrase (GUANIDINOBUTYRASE-RXN)
   h2o + 4-guanidinobutanoate => urea + 4-aminobutyrate  (cytosol)
   Genes: speB